# Cytochrome c oxidase polypeptide 5B, mitochondrial (COX5B, YIL111W, UniProt P00425); also called Cytochrome c oxidase polypeptide Vb

Organism: Saccharomyces cerevisiae S288C
Location: Mitochondrion inner membrane
General function: Involved in cytochrome-c oxidase activity
Specific function: 4 ferrocytochrome c + O(2) + 4 H(+) = 4 ferricytochrome c + 2 H(2)O

## Pathways
Oxidative phosphorylation (PW002461); Oxidative phosphorylation (ec00190)

## Metabolites
hydron

## Gene Ontology
Function: heme-copper terminal oxidase activity; cytochrome-c oxidase activity; catalytic activity; oxidoreductase activity

## References
PMID 2824989, PMID 9169870, PMID 2548089, PMID 2986105, PMID 7851399, PMID 14562106